EC 2.7.1.46: L-arabinokinase

Class: Transferases (EC 2.-.-.-) > Transferring phosphorus-containing groups (EC 2.7.-.-) > Phosphotransferases with an alcohol group as acceptor (EC 2.7.1.-)
Reaction catalysed:
- L-arabinose + ATP = beta-L-arabinose 1-phosphate + ADP + H(+)
Rhea reactions: L-arabinose + ATP = beta-L-arabinose 1-phosphate + ADP + H(+) (RHEA:20153)

Swiss-Prot proteins (1 in 1 organisms):
- Arabidopsis thaliana (Mouse-ear cress): ARA1 (O23461)
